PURA: innate immunity interactions
Curated in InnateDB. Organism: Homo sapiens.

- BMI1 physically associates with PURA (physical association). coimmunoprecipitation, epithelial cell, prostate gland, PMID 24457600